Ortholog: small subunit ribosomal protein S30
KEGG ortholog K17409
Symbol: MRPS30

[Pathways]
  Ribosome (map03010)

[Functional classification]
  KEGG Orthology (KO) > Brite Hierarchies > Protein families: genetic information processing > Ribosome
  Ribosome > Ribosomal proteins > Mitochondria/ Chloroplast > Small subunit
  Ribosomal proteins [br01610.html] > Ribosomal proteins in prokaryotes and eukaryotes

[Genes in model organisms]
  Homo sapiens (human): MRPS30
  Mus musculus (house mouse): Mrps30
  Drosophila melanogaster (fruit fly): mRpS30
  Caenorhabditis elegans (nematode): mrps-30
  Rattus norvegicus (rat): Mrps30
  Danio rerio (zebrafish): mrps30

[Cross-references]
  GO: 0005763

[References]
  Cavdar Koc E et al. The small subunit of the mammalian mitochondrial ribosome. Identification of the full complement of ribosomal proteins present. J Biol Chem 276:19363-74 (2001) doi:10.1074/jbc.M100727200
